Membrane Lipid Metabolism in Plasmodium berghei
Subsystem of iAM_Pb448, a genome-scale metabolic model of Plasmodium berghei. It holds 2 reactions and 4 genes.
The model file names no subsystems; reactions are grouped by the subsystem or pathway that their identifiers have in BiGG, VMH, KEGG or MetaCyc, so a group may be only a fragment of its pathway.

- 2 Acetyl-CoA <-> Acetoacetyl-CoA + CoA in the cytosol. Acetyl-CoA C-acetyltransferase (EC 2.3.1.9), encoded by PBANKA_131460.
- Acetyl-CoA + ATP + Bicarbonate -> ADP + H+ + Malonyl CoA + Phosphate in the cytosol. Acetyl-CoA carboxylase (EC 6.4.1.2), encoded by ((PBANKA_132360 or PBANKA_051100) or PBANKA_133280) and (PBANKA_051100 or PBANKA_132360).